Caption: Essential features of the methionine salvage pathway (MSP). Atoms highlighted in red are from the original Met, all other carbon atoms are derived from the ribose ring of MTA.
Paper: A model for the solution structure of human Fe(II)-bound acireductone dioxygenase and interactions with the regulatory domain of matrix metalloproteinase I (MMP-1). Xinyue Liu, et al. Biochemistry. ;59(44):4238-4249. PMC7768908, SF1
Pathway figure: Model for the solution structure of human Fe(II)-bound acireductone dioxygenase and interactions with the regulatory domain of matrix metalloproteinase I (MMP-1)
